Batelapine maleate (USAN)
KEGG drug D02636

## Properties
Formula: C16H22N6. C4H4O4
Exact mass: 414.2016
Mol weight: 414.4582

## Efficacy
Antipsychotic

## Cross-references
CAS: 120360-10-3
PubChem: 17396806
LigandBox: D02636
